Relations of Homo sapiens TIE1 in Comparative Toxicogenomics Database, through Pathway Commons

TIE1 is affected by 17beta-estradiol [PMID 15598610, 21826169]; 5-aza-2'-deoxycytidine [PMID 23300844]; Aflatoxin B2 alpha [PMID 30157460]; DDT [PMID 25014179]; aflatoxin B1 [PMID 27153756]; atrazine [PMID 22378314]; benzo[a]pyrene [PMID 27901495, 30157460]; bisphenol A [PMID 21826169, 25181051]; cisplatin [PMID 23300844]; cobalt dichloride [PMID 19320972]; cyclosporin A [PMID 27989131]; doxorubicin [PMID 29803840]; entinostat [PMID 27188386]; fonofos [PMID 22847954]; formaldehyde [PMID 28937961]; kojic acid [PMID 16595896]; paracetamol [PMID 22230336, 26690555]; parathion [PMID 22847954]; tamoxifen [PMID 15590111]; terbufos [PMID 22847954]; tert-butyl hydroperoxide [PMID 15336504]; testosterone enanthate [PMID 17440010]; triclosan [PMID 30510588]; tris(2-butoxyethyl) phosphate [PMID 29024780]; valproic acid [PMID 29154799].